Curated chemical-gene interactions, Comparative Toxicogenomics Database
Organism: Daphnia magna

The compound results in increased expression of mRNA:
- VTG2 (PMID 21216345)

Compound: Chloroform (MeSH D002725)
